UBE2H: pathway-derived functional interactions
Reactome functional interaction network. Organism: Homo sapiens.

- UBE2H is functionally linked, without direction, to [same complex, shared input] RPS27A, UBA52, UBB, UBC.
- UBE2H is functionally linked, without direction, to [shared input] UBA1.